EC 3.4.22.1: cathepsin B (BRENDA) (part 9 of 17)
Reaction: Hydrolysis of proteins with broad specificity for peptide bonds. Preferentially cleaves -Arg-Arg-/- bonds in small molecule substrates (thus differing from cathepsin L). In addition to being an endopeptidase, shows peptidyl-dipeptidase activity, liberating C-terminal dipeptides
Subunits in Homo sapiens: dimer (1 * 22000-25000 + 1 * 5000-7000, SDS-PAGE) [Baricos 1988]; dimer (heavy and light chain result from cleavage of mature cathepsin B) [Barrett 1981]; x * 37000, procathepsin B, x * 32000, intermediate cathepsin B, x * 30000, mature enzyme, SDS-PAGE [Quraishi 2001]; x * 30000, SDS-PAGE [Frlan 2006]; x * 39000, enzyme precursor form, SDS-PAGE, x * 30000-31000, intermediate single-chain enzyme form, SDS-PAGE, x* 24000-25000, mature double-chain enzyme form, SDS-PAGE [Hamer 2009]; peptide mapping in 143B cells by 2D gel electrophoresis and mass spectrometry [Hamer 2009]; structure comparison to the murine enzyme [Caglic 2009]; x * 31000, single chain cathepsin B, SDS-PAGE, x * 25000-26000, heavy chain of double chain cathepsin B, SDS-PAGE [Cavallo-Medved 2009]; x * 15000, form I, SDS-PAGE, x * 20000, form II, SDS-PAGE, x * 30000, form III, SDS-PAGE [Giusti 2008]; cathepsin B possesses A and B chains [Schenker 2008]; x * 33000, SDS-PAGE [Song 2010]; three-dimensional structure of cathepsin B in comparison to other cathepsins, it possesses a long and narrow substrate-binding active site cleft with catalytic residue Cys, the surfaces of the S1 and S1' subsites are negatively charged due to presence of Glu122 and Glu194, the occluding loop of residue 105-125 is a structural feature containing the two positively charged His residues, His110 and His111, overview [Tomoo 2010]
Molecular weight in Homo sapiens: 37000 Da (gel filtration) [Buttle 1988]; 24500 Da (gel filtration) [Evans 1978]; 24250 Da (sedimentation equilibrium centrifugation) [Swanson 1974]; 30000 Da (x * 37000, procathepsin B, x * 32000, intermediate cathepsin B, x * 30000, mature enzyme, SDS-PAGE) [Quraishi 2001]; 32000 Da (x * 37000, procathepsin B, x * 32000, intermediate cathepsin B, x * 30000, mature enzyme, SDS-PAGE) [Quraishi 2001]; 37000 Da (x * 37000, procathepsin B, x * 32000, intermediate cathepsin B, x * 30000, mature enzyme, SDS-PAGE) [Quraishi 2001]; 30000 Da (x * 30000, SDS-PAGE) [Frlan 2006]; 31000 Da (mature enzyme, SDS-PAGE) [Nagaraj 2006]; 43000 Da (proenzyme, SDS-PAGE) [Nagaraj 2006]; 39000 Da (x * 39000, enzyme precursor form, SDS-PAGE, x * 30000-31000, intermediate single-chain enzyme form, SDS-PAGE, x* 24000-25000, mature double-chain enzyme form, SDS-PAGE) [Hamer 2009]; 31000 Da (x * 31000, single chain cathepsin B, SDS-PAGE, x * 25000-26000, heavy chain of double chain cathepsin B, SDS-PAGE) [Cavallo-Medved 2009]; 15000 Da (x * 15000, form I, SDS-PAGE, x * 20000, form II, SDS-PAGE, x * 30000, form III, SDS-PAGE) [Giusti 2008]; 20000 Da (x * 15000, form I, SDS-PAGE, x * 20000, form II, SDS-PAGE, x * 30000, form III, SDS-PAGE) [Giusti 2008]; 30000 Da (x * 15000, form I, SDS-PAGE, x * 20000, form II, SDS-PAGE, x * 30000, form III, SDS-PAGE) [Giusti 2008]; 33000 Da (x * 33000, SDS-PAGE) [Song 2010]; 34000 Da (SDS-PAGE, mature cathepsin B) [Gogiel 2012]; 42000 Da (SDS-PAGE, procathepsin B) [Gogiel 2012]
pH optimum in Homo sapiens: 5.5 [Buttle 1988, Swanson 1974]; 6 [Baricos 1988, Simon 1986, Barrett 1981, Fricker 2008]; 6.2-6.4 [Gounaris 1982]; 3.3 (collagen as substrate) [Evans 1978]; 5 (substrate-dependent) [Almeida 2001]; 5.5 (assay at) [Rhee 2009, Kim 2008, Geraghty 2008, Wang 2008, Li 2009b]; 6.8 (assay at) [Hamer 2009]; 6 (assay at) [Caglic 2009, Cavallo-Medved 2009, Aoki 2008, Spencer 2009a, Casini 2010, Puissant 2010, Gole 2009, Gogiel 2012, Wyczalkowska-Tomasik 2012, Edem 2014]; 5 (assay at) [Abu Ajaj 2009, Reich 2009]; 5 (autocatalytic assay at) [Redzynia 2008]; 6.5 (enzyme assay at, substrate carbobenzoxy-Phe-Arg-7-amido-4-methylcoumarin) [Redzynia 2008]; 5.2 (assay at) [Yamaguchi 2008]; 4.8 (assay at) [Giusti 2008]; 4.5-6 (assay at) [Schenker 2008]; 6.5 (assay at) [Cunha 2009]; 7.4 (assay at) [Bhoopathi 2010, Joy 2010]; 5 (exopeptidase activity assay at) [Mirkovic 2009]; 6 (endopeptidase activity assay at) [Mirkovic 2009]; 4.5 (in vitro autocatalytic processing of procathepsin B) [Pungercar 2009]; 7.6 (hydrolytic enzyme assay at) [Pungercar 2009]; 6 (hydrolytic assay at) [Beckham 2009]; 7.5 (assay at) [Murata 2010]; 6.2 (assay at) [Kim 2013]; 5 (assay at, endopeptidase activity) [Sosic 2013]; 6 (assay at, exopeptidase activity) [Sosic 2013]
pH range in Homo sapiens: 2.5-4 (collagen as substrate) [Evans 1978]; 8 (half-life of wild type enzyme 84 s, mutant H110A 22 s, mutant H111A 75 s) [Almeida 2001]; 4.8-7.4 (activity measurement range, vesicle-associated cathepsin B activity is increased 1300fold at acidic pH values compared to physiological pH 7.4, cathepsin B activity in cell extract is increased 33fold at pH 5.6 versus pH 7.4) [Giusti 2008]; 4-8.5 [Beckham 2009]
Temperature optimum in Homo sapiens: 37-40 °C [Swanson 1974]; 40 °C (assay at) [Rhee 2009]; 37 °C (assay at) [Caglic 2009, Abu Ajaj 2009, Cavallo-Medved 2009, Yamaguchi 2008, Ha 2008, Giusti 2008, Aoki 2008, Geraghty 2008, Momeny 2010, Li 2009b, Bhoopathi 2010, Mirkovic 2009, Puissant 2010, Gole 2009, Gogiel 2012, Wyczalkowska-Tomasik 2012, Sosic 2013, Edem 2014]; 30 °C (assay at) [Kim 2008, Spencer 2009a, Casini 2010]; 25 °C (assay at) [Schenker 2008, Cunha 2009, Murata 2010, Kim 2013]; 37 °C (hydrolytic enzyme assay at) [Pungercar 2009]; 22 °C (assay at room temperature) [Reich 2009]; 22 °C (hydrolytic assay and autoprocessing assay at room temperature) [Beckham 2009]
Temperature range in Homo sapiens: 30-55 °C [Swanson 1974]
pI in Homo sapiens: 5.5-5.9 (multiple forms of cathepsin B derived peptides with pIs ranging from a pI of 5.5 to a pI of 5.9) [Hamer 2009]
pH stability in Homo sapiens: 5-7 (stable) [Gounaris 1982]; 3.6-6.5 [Swanson 1974]; 5-7.5 (cleavage activity is more efficient at pH 5.0 than at pH 7.4) [Schmid 2007]; 5.5 (cathepsin B shows high stability in acidic pH 5.5) [Costa 2010]; 8 (cathepsin B loses stability and activity at pH 8.0, heparin binding prevents cathepsin B destabilization at pH 8.0) [Costa 2010]
Thermal stability in Homo sapiens: 4 °C (stable for 80 min at pH 6) [Gounaris 1982]; 22 °C (stable for 80 min at pH 6) [Gounaris 1982]; 56 °C (90% loss of activity within 10 min) [Gounaris 1982]
Stability in Homo sapiens: unstable in absence of thiol compounds [Swanson 1974]
Storage in Homo sapiens: -80°C, at least 6 months, stable [Steed 1998]
Organic solvents in Homo sapiens: dimethylsulfoxide (inhibits) [Gounaris 1982]
Crystal structure in Homo sapiens: purified wild-type enzyme and enzyme mutants in complex with inhibitor chagasin, hanging drop vapor diffusion method at 18°C, for crystal form I: mixing of 0.001 ml of 5 mg/ml chagasin solution with 0.002 ml of protein solution containing 3 mg/ml cathepsin B, and 0.002 ml of precipitant solution containing 0.2 M NH4H2PO4, 20% PEG 3350, pH 4.6, 2 weeks, for crystal form II: mixing of 0.001 mL of 5 mg/ml chagasin solution with 0.0015 ml of protein solution containing 3 mg/ml cathepsin B, and 0.001 ml of precipitant solution containing 0.14 M NH4F, 14% PEG 3350, pH 6.2, 1 week, X-ray diffraction structure determination and analysis at 1.8-2.7 A resolution [Redzynia 2008]
Cloning in Homo sapiens: baculovirus expression system [Steed 1998]; expression in Pichia pastoris [Cunha 2005]; expressed in murine melanoma cell line B16-F10 [Hoang 2008a]; expression analysis by realtime PCR, regulation of enzyme expression takes place at the transcriptional level, transcriptional transactivation of the NF-kappaB-responsive promoter which is higher in cells with mitochondria depleted in mtDNA [Hamer 2009]; expression in inclusion bodies in Escherichia coli [Caglic 2009]; quantitative expression analysis of CATB [Hwang 2009a]; expression of mutants as inactive pro-proteins in Pichia pastoris [Redzynia 2008]; expression in CABA I ovarian carcinoma cells, cathepsin B expression analysis by real-time PCR [Giusti 2008]; expression analysis by quantitative RT-PCR, expression patterns of cathepsin B and endogenous inhibitor cystatin C [Aoki 2008]; expression analysis by real-time RT-PCR [Wang 2008]; expression of recombinant human procathepsin B and cathepsin B in Escherichia coli [Pungercar 2009]; expression of mutant enzymes in Pichia pastoris [Beckham 2009]
Purification in Homo sapiens: partially [Buttle 1988]; from baculovirus system [Steed 1998]; recombinant renatured enzyme expressed in inclusion bodies in Escherichia coli [Caglic 2009]; native enzyme partially from caveolae of human umbilical vein endothelial cells [Cavallo-Medved 2009]; recombinant mutant enzymes from Pichia pastoris [Beckham 2009]
Renaturation in Homo sapiens: recombinant enzyme from inclusion bodies from Escherichia coli [Caglic 2009]
Application in Homo sapiens: medicine (involvement of cathepsins in the diminution of the lung antiprotease screen possibly leading to lung destruction in emphysema) [Taggart 2001]; drug development (the new organotellurium(IV)compounds are powerful inhibitors of cathepsin B, constituting promising potential anti-metastatic agents) [Cunha 2005]; medicine (cathepsin B inhibitors have a potential in cancer chemotherapy) [Frlan 2006]; drug development (cathepsin B contributes to the neovascularization process and should be considered as a potential therapeutic target) [Premzl 2006]; diagnostics (cathepsin B is a biologic marker reflecting the clinical state of inflammatory disease) [Rhee 2009]; drug development (cathepsin B could be a drug target for several pathologies, based mainly on its role in cancer progression and osteoarthritis in humans) [Caglic 2009]; cathepsin B is a marker for malignant diseases such as colorectal cancer, diagnostic accuracy, overview [Herszenyi 2008a]; pharmacology (the cathepsin B cleavable spacer Phe-Lys-4-aminobenzyloxycarbonyl, incorporated in an albumin-binding prodrug, is an effective way to increase the therapeutic index of doxorubicin) [Abu Ajaj 2009]; diagnostics (CATB is a potent and independent prognostic marker for resectable pancreatic adenocarcinoma) [Hwang 2009a]; diagnostics the enzyme might be a useful marker for cancer development [Herszenyi 2008b]; diagnostics (increased cathepsin-B expression is predictive of more aggressive tumour behaviour over time and can be regarded as an unfavourable and independent tumour marker for endometrial cancer patients with a long follow-up) [Devetzi 2009]; diagnostics (cathepsin B is an important biomarker for the stratification of glioblastoma patients with respect to survival) [Colin 2009]; drug development (cathepsin B is a target for development of efficient and specific inhibitors) [Cunha 2009]; medicine (inhibition of cathepsins B and L may provide a unique mechanism for selectively inducing death of neuroblastoma with limited toxicity to normal cells and tissues) [Colella 2010]; diagnostics cathepsin B is a possible prognostic biomarker for the aggressiveness of ovarian cancer, overview [Kolwijck 2010b]; molecular biology (N,N'-diBoc-dityrosine-Gly-(isoniazid)2 is a sensitive and selective assay of cathepsin B activity) [Kim 2013]; drug development (cathepsin B is a target for anti-cancer therapy. RNA interference oligonucleotide shRNA-CTSB2 is the most efficient inhibition of cathepsin B at both mRNA and protein levels and results in suppressing endometrial cancer growth and development in vivo) [Mijanovic 2019]
Application in Homo sapiens: medicine (cathepsin B is a target for anti-cancer therapy. RNA interference oligonucleotide shRNA-CTSB2 is the most efficient inhibition of cathepsin B at both mRNA and protein levels and results in suppressing endometrial cancer growth and development in vivo) [Mijanovic 2019]; medicine (the enzyme is involved in tumour progression and represents a potential therapeutic target in cancer) [Ramalho 2015]
Names used in Homo sapiens: cathepsin B [Lindkvist 2006, Cotrin 2004, Pan 2005, Cunha 2005, Frlan 2006, Troy 2004, Zeng 2006, Laurent-Matha 2006, Premzl 2006, Wieczerzak 2005, Fricker 2008, Li 2009b, Gogiel 2012, Kim 2013, Wyczalkowska-Tomasik 2012, Morchang 2013, Sosic 2013, Edem 2014, Bian 2015]; CatB [Pan 2005, Frlan 2006, Schmid 2007, Fujisawa 2007, Herszenyi 2008a, Hwang 2009a, Herszenyi 2008b, Pucer 2010, Song 2010, Kolwijck 2010a, Reich 2009, Kolwijck 2010b, Gole 2009, Bien 2010, Costa 2010, Wisastra 2011, Gogiel 2012]; Cath-B [Hasan 2006]; the enzyme belongs to the group of cysteine proteases [Caglic 2009]; cysteine cathepsin [Cavallo-Medved 2009]; cathepsin B belongs to the family of lysosomal cysteine proteases [Tsai 2009]; cathepsin-B [Devetzi 2009]; CTSB [Ha 2008, Moles 2009]; cathepsin B is a cysteine peptidase of the papain family [Schenker 2008]; cat B [Li 2009a, Li 2009b, Casini 2010]; the cysteine cathepsin B belongs to the papain family C1A [Song 2010]; cathepsin B belongs to the lysosomal cysteine protease subgroup of the cathepsin family [Tomoo 2010]; cathespsin B belongs to the papain-family of cysteine proteases [Spencer 2009a]; the enzyme belongs to the cysteine proteases of the papain family [Casini 2010]

References:
[Buttle 1988] Buttle, D.J.; Bonner, B.C.; Burnett, D.; Barrett, A.J. A catalytically active high-Mr form of human cathepsin B from sputum (1988), Biochem. J., 254, 693-699.
[Baricos 1988] Baricos, W.H.; Zhou, Y.; Mason, R.W.; Barrett, A.J. Human kidney cathepsins B and L. Characterization and potential role in degradation of glomerular basement membrane (1988), Biochem. J., 252, 301-304.
[Simon 1986] Simon, J.; Duffy, M.J. Characterization of a cathepsin B-like enzyme from breast cancer (1986), Biochem. Soc. Trans., 14, 460.
[Gounaris 1982] Gounaris, A.D.; Slater, E.E. Cathepsin B from human renal cortex (1982), Biochem. J., 205, 295-302.
[Barrett 1981] Barrett, A.J.; Kirschke, H. Cathepsin B, Cathepsin H, and cathepsin L (1981), Methods Enzymol., 80, 535-561.
[Evans 1978] Evans, P.; Etherington, D.J. Characterisation of cathepsin B and collagenolytic cathepsin from human placenta (1978), Eur. J. Biochem., 83, 87-97.
[Swanson 1974] Swanson, A.A.; Martin, B.J.; Spicer, S.S. Human placental cathepsin B1. Isolation and some physical properties (1974), Biochem. J., 137, 223-228.
[Steed 1998] Steed, P.M.; Lasala, D.; Liebman, J.; Wigg, A.; Clark, K.; Knap, A.K. Characterization of recombinant human cathepsin B expressed at high levels in baculovirus (1998), Protein Sci., 7, 2033-2037.
[Quraishi 2001] Quraishi, O.; Storer, A.C. Identification of internal autoproteolytic cleavage sites within the prosegments of recombinant procathepsin B and procathepsin S. Contribution of a plausible unimolecular autoproteolytic event for the processing of zymogens belonging to the papain family (2001), J. Biol. Chem., 276, 8118-8124.
[Taggart 2001] Taggart, C.C.; Lowe, G.J.; Greene, C.M.; Mulgrew, A.T.; O'Neill, S.J.; Levine, R.L.; McElvaney, N.G. Cathepsin B, L, and S cleave and inactivate secretory leucoprotease inhibitor (2001), J. Biol. Chem., 276, 33345-33352.
[Almeida 2001] Almeida, P.C.; Nantes, I.L.; Chagas, J.R.; Rizzi, C.C.; Faljoni-Alario, A.; Carmona, E.; Juliano, L.; Nader, H.B.; Tersariol, I.L. Cathepsin B activity regulation. Heparin-like glycosaminogylcans protect human cathepsin B from alkaline pH-induced inactivation (2001), J. Biol. Chem., 276, 944-951.
[Lindkvist 2006] Lindkvist, B.; Fajardo, I.; Pejler, G.; Borgstrom, A. Cathepsin B activates human trypsinogen 1 but not proelastase 2 or procarboxypeptidase B (2006), Pancreatology, 6, 224-231.
[Cotrin 2004] Cotrin, S.S.; Puzer, L.; de Souza Judice, W.A.; Juliano, L.; Carmona, A.K.; Juliano, M.A. Positional-scanning combinatorial libraries of fluorescence resonance energy transfer peptides to define substrate specificity of carboxydipeptidases: assays with human cathepsin B (2004), Anal. Biochem., 335, 244-252.
[Pan 2005] Pan, X.; Tan, N.; Zeng, G.; Zhang, Y.; Jia, R. Amentoflavone and its derivatives as novel natural inhibitors of human Cathepsin B (2005), Bioorg. Med. Chem., 13, 5819-5825.
[Cunha 2005] Cunha, R.L.; Urano, M.E.; Chagas, J.R.; Almeida, P.C.; Bincoletto, C.; Tersariol, I.L.; Comasseto, J.V. Tellurium-based cysteine protease inhibitors: evaluation of novel organotellurium(IV) compounds as inhibitors of human cathepsin B (2005), Bioorg. Med. Chem. Lett., 15, 755-760.
[Frlan 2006] Frlan, R.; Gobec, S. Inhibitors of cathepsin B (2006), Curr. Med. Chem., 13, 2309-2327.
[Troy 2004] Troy, A.M.; Sheahan, K.; Mulcahy, H.E.; Duffy, M.J.; Hyland, J.M.; ODonoghue, D.P. Expression of cathepsin B and L antigen and activity is associated with early colorectal cancer progression (2004), Eur. J. Cancer, 40, 1610-1616.
[Zeng 2006] Zeng, G.Z.; Pan, X.L.; Tan, N.H.; Xiong, J.; Zhang, Y.M. Natural biflavones as novel inhibitors of cathepsin B and K (2006), Eur. J. Med. Chem., 41, 1247-1552.
[Laurent-Matha 2006] Laurent-Matha, V.; Derocq, D.; Prebois, C.; Katunuma, N.; Liaudet-Coopman, E. Processing of human cathepsin D is independent of its catalytic function and auto-activation: involvement of cathepsins L and B (2006), J. Biochem., 139, 363-371.
[Premzl 2006] Premzl, A.; Turk, V.; Kos, J. Intracellular proteolytic activity of cathepsin B is associated with capillary-like tube formation by endothelial cells in vitro (2006), J. Cell. Biochem., 97, 1230-1240.
[Wieczerzak 2005] Wieczerzak, E.; Jankowska, E.; Rodziewicz-Motowidlo, S.; Gieldon, A.; Lagiewka, J.; Grzonka, Z.; Abrahamson, M.; Grubb, A.; Broemme, D. Novel azapeptide inhibitors of cathepsins B and K. Structural background to increased specificity for cathepsin B (2005), J. Pept. Res., 66 Suppl 1, 1-11.
[Schmid 2007] Schmid, B.; Chung, D.E.; Warnecke, A.; Fichtner, I.; Kratz, F. Albumin-binding prodrugs of camptothecin and doxorubicin with an Ala-Leu-Ala-Leu-linker that are cleaved by cathepsin B: synthesis and antitumor efficacy (2007), Bioconjug. Chem., 18, 702-716.
[Hoang 2008a] Hoang, V.L.; Li, Y.; Kim, S.K. Cathepsin B inhibitory activities of phthalates isolated from a marine Pseudomonas strain (2008), Bioorg. Med. Chem. Lett., 18, 2083-2088.
[Fujisawa 2007] Fujisawa, A.; Kambe, N.; Saito, M.; Nishikomori, R.; Tanizaki, H.; Kanazawa, N.; Adachi, S.; Heike, T.; Sagara, J.; Suda, T.; Nakahata, T.; Miyachi, Y. Disease-associated mutations in CIAS1 induce cathepsin B-dependent rapid cell death of human THP-1 monocytic cells (2007), Blood, 109, 2903-2911.
[Nagaraj 2006] Nagaraj, N.S.; Vigneswaran, N.; Zacharias, W. Cathepsin B mediates TRAIL-induced apoptosis in oral cancer cells (2006), J. Cancer Res. Clin. Oncol., 132, 171-183.
[Hasan 2006] Hasan, L.; Mazzucchelli, L.; Liebi, M.; Lis, M.; Hunger, R.E.; Tester, A.; Overall, C.M.; Wolf, M. Function of liver activation-regulated chemokine/CC chemokine ligand 20 is differently affected by cathepsin B and cathepsin D processing (2006), J. Immunol., 176, 6512-6522.
[Rhee 2009] Rhee, S.H.; Kang, J.; Nahm, D.S. Cystatins and cathepsin B during orthodontic tooth movement (2009), Am. J. Orthod. Dentofacial. Orthop., 135, 99-105.
[Hamer 2009] Hamer, I.; Delaive, E.; Dieu, M.; Abdel-Sater, F.; Mercy, L.; Jadot, M.; Arnould, T. Up-regulation of cathepsin B expression and enhanced secretion in mitochondrial DNA-depleted osteosarcoma cells (2009), Biol. Cell, 101, 31-41.
[Caglic 2009] Caglic, D.; Kosec, G.; Bojic, L.; Reinheckel, T.; Turk, V.; Turk, B. Murine and human cathepsin B exhibit similar properties: possible implications for drug discovery (2009), Biol. Chem., 390, 175-179.
[Kim 2008] Kim, S.H.; Jhon, D.J.; Song, J.H.; No, J.S.; Kang, N.S. Effect of novel N-cyano-tetrahydro-pyridazine compounds, a class of cathepsin K inhibitors, on the bone resorptive activity of mature osteoclasts (2008), Bioorg. Med. Chem. Lett., 18, 3988-3991.
[Herszenyi 2008a] Herszenyi, L.; Farinati, F.; Cardin, R.; Istvan, G.; Molnar, L.D.; Hritz, I.; De Paoli, M.; Plebani, M.; Tulassay, Z. Tumor marker utility and prognostic relevance of cathepsin B, cathepsin L, urokinase-type plasminogen activator, plasminogen activator inhibitor type-1, CEA and CA 19-9 in colorectal cancer (2008), BMC Cancer, 8, 194.
[Abu Ajaj 2009] Abu Ajaj, K.; Graeser, R.; Fichtner, I.; Kratz, F. In vitro and in vivo study of an albumin-binding prodrug of doxorubicin that is cleaved by cathepsin B (2009), Cancer Chemother. Pharmacol., 64, 413-418.
[Hwang 2009a] Hwang, J.H.; Lee, S.H.; Lee, K.H.; Lee, K.Y.; Kim, H.; Ryu, J.K.; Yoon, Y.B.; Kim, Y.T. Cathepsin B is a target of Hedgehog signaling in pancreatic cancer (2009), Cancer Lett., 273, 266-272.
[Herszenyi 2008b] Herszenyi, L.; Istvan, G.; Cardin, R.; De Paoli, M.; Plebani, M.; Tulassay, Z.; Farinati, F. Serum cathepsin B and plasma urokinase-type plasminogen activator levels in gastrointestinal tract cancers (2008), Eur. J. Cancer Prev., 17, 438-445.
[Cavallo-Medved 2009] Cavallo-Medved, D.; Rudy, D.; Blum, G.; Bogyo, M.; Caglic, D.; Sloane, B.F. Live-cell imaging demonstrates extracellular matrix degradation in association with active cathepsin B in caveolae of endothelial cells during tube formation (2009), Exp. Cell Res., 315, 1234-1246.
[Tsai 2009] Tsai, H.T.; Wang, P.H.; Tee, Y.T.; Lin, L.Y.; Hsieh, Y.S.; Yang, S.F. Imbalanced serum concentration between cathepsin B and cystatin C in patients with pelvic inflammatory disease (2009), Fertil. Steril., 91, 549-555.
[Devetzi 2009] Devetzi, M.; Scorilas, A.; Tsiambas, E.; Sameni, M.; Fotiou, S.; Sloane, B.F.; Talieri, M. Cathepsin B protein levels in endometrial cancer: Potential value as a tumour biomarker (2009), Gynecol. Oncol., 112, 531-536.
[Redzynia 2008] Redzynia, I.; Ljunggren, A.; Abrahamson, M.; Mort, J.S.; Krupa, J.C.; Jaskolski, M.; Bujacz, G. Displacement of the occluding loop by the parasite protein, chagasin, results in efficient inhibition of human cathepsin B (2008), J. Biol. Chem., 283, 22815-22825.
[Yamaguchi 2008] Yamaguchi, T.; Naruishi, K.; Arai, H.; Nishimura, F.; Takashiba, S. IL-6/sIL-6R enhances cathepsin B and L production via caveolin-1-mediated JNK-AP-1 pathway in human gingival fibroblasts (2008), J. Cell. Physiol., 217, 423-432.
[Ha 2008] Ha, S.D.; Martins, A.; Khazaie, K.; Han, J.; Chan, B.M.; Kim, S.O. Cathepsin B is involved in the trafficking of TNF-alpha-containing vesicles to the plasma membrane in macrophages (2008), J. Immunol., 181, 690-697.
[Fricker 2008] Fricker, S.P.; Mosi, R.M.; Cameron, B.R.; Baird, I.; Zhu, Y.; Anastassov, V.; Cox, J.; Doyle, P.S.; Hansell, E.; Lau, G.; Langille, J.; Olsen, M.; Qin, L.; Skerlj, R.; Wong, R.S.; Santucci, Z.; McKerrow, J.H. Metal compounds for the treatment of parasitic diseases (2008), J. Inorg. Biochem., 102, 1839-1845.
[Giusti 2008] Giusti, I.; D'Ascenzo, S.; Millimaggi, D.; Taraboletti, G.; Carta, G.; Franceschini, N.; Pavan, A.; Dolo, V. Cathepsin B mediates the pH-dependent proinvasive activity of tumor-shed microvesicles (2008), Neoplasia, 10, 481-488.
[Schenker 2008] Schenker, P.; Alfarano, P.; Kolb, P.; Caflisch, A.; Baici, A. A double-headed cathepsin B inhibitor devoid of warhead (2008), Protein Sci., 17, 2145-2155.
[Aoki 2008] Aoki, T.; Kataoka, H.; Ishibashi, R.; Nozaki, K.; Hashimoto, N. Cathepsin B, K, and S are expressed in cerebral aneurysms and promote the progression of cerebral aneurysms (2008), Stroke, 39, 2603-2610.
[Geraghty 2008] Geraghty, P.; Rogan, M.P.; Greene, C.M.; Brantly, M.L.; ONeill, S.J.; Taggart, C.C.; McElvaney, N.G. Alpha-1-antitrypsin aerosolised augmentation abrogates neutrophil elastase-induced expression of cathepsin B and matrix metalloprotease 2 in vivo and in vitro (2008), Thorax, 63, 621-626.
[Wang 2008] Wang, C.; Jiang, Z.; Yao, J.; Wu, X.; Sun, L.; Liu, C.; Duan, W.; Yan, M.; Sun, L.; Liu, J.; Zhang, L. Participation of cathepsin B in emodin-induced apoptosis in HK-2 cells (2008), Toxicol. Lett., 181, 196-204.
[Colin 2009] Colin, C.; Voutsinos-Porche, B.; Nanni, I.; Fina, F.; Metellus, P.; Intagliata, D.; Baeza, N.; Bouvier, C.; Delfino, C.; Loundou, A.; Chinot, O.; Lah, T.; Kos, J.; Martin, P.M.; Ouafik, L.; Figarella-Branger, D. High expression of cathepsin B and plasminogen activator inhibitor type-1 are strong predictors of survival in glioblastomas (2009), Acta Neuropathol., 118, 745-754.
[Li 2009a] Li, J.H.; DAlessio, A.; Pober, J.S. Lipopolysaccharide can trigger a cathepsin B-dependent programmed death response in human endothelial cells (2009), Am. J. Pathol., 175, 1124-1135.
[Momeny 2010] Momeny, M.; Malehmir, M.; Zakidizaji, M.; Ghasemi, R.; Ghadimi, H.; Shokrgozar, M.A.; Emami, A.H.; Nafissi, S.; Ghavamzadeh, A.; Ghaffari, S.H. Silibinin inhibits invasive properties of human glioblastoma U87MG cells through suppression of cathepsin B and nuclear factor kappa B-mediated induction of matrix metalloproteinase 9 (2010), Anticancer Drugs, 21, 252-260.
[Cunha 2009] Cunha, R.L.; Gouvea, I.E.; Feitosa, G.P.; Alves, M.F.; Broemme, D.; Comasseto, J.V.; Tersariol, I.L.; Juliano, L. Irreversible inhibition of human cathepsins B, L, S and K by hypervalent tellurium compounds (2009), Biol. Chem., 390, 1205-1212.
[Pucer 2010] Pucer, A.; Castino, R.; Mirkovi?, B.; Falnoga, I.; Slejkovec, Z.; Isidoro, C.; Lah, T.T. Differential role of cathepsins B and L in autophagy-associated cell death induced by arsenic trioxide in U87 human glioblastoma cells (2010), Biol. Chem., 391, 519-531.
[Song 2010] Song, G.; Bailey, D.W.; Dunlap, K.A.; Burghardt, R.C.; Spencer, T.E.; Bazer, F.W.; Johnson, G.A. Cathepsin B, cathepsin L, and cystatin C in the porcine uterus and placenta: potential roles in endometrial/placental remodeling and in fluid-phase transport of proteins secreted by uterine epithelia across placental areolae (2010), Biol. Reprod., 82, 854-864.
[Li 2009b] Li, J.; Petrassi, H.; Tumanut, C.; Masick, B.; Trussell, C.; Harris, J. Substrate optimization for monitoring cathepsin C activity in live cells (2009), Bioorg. Med. Chem., 17, 1064-1070.
[Colella 2010] Colella, R.; Lu, G.; Glazewski, L.; Korant, B.; Matlapudi, A.; England, M.R.; Craft, C.; Frantz, C.N.; Mason, R.W. Induction of cell death in neuroblastoma by inhibition of cathepsins B and L (2010), Cancer Lett., 294, 195-203.
[Bhoopathi 2010] Bhoopathi, P.; Chetty, C.; Gujrati, M.; Dinh, D.H.; Rao, J.S.; Lakka, S. Cathepsin B facilitates autophagy-mediated apoptosis in SPARC overexpressed primitive neuroectodermal tumor cells (2010), Cell Death Differ., 17, 1529-1539.
[Tomoo 2010] Tomoo, K. Development of cathepsin inhibitors and structure-based design of cathepsin B-specific inhibitor (2010), Curr. Top. Med. Chem., 10, 696-707.
[Spencer 2009a] Spencer, J.; Casini, A.; Zava, O.; Rathnam, R.P.; Velhanda, S.K.; Pfeffer, M.; Callear, S.K.; Hursthouse, M.B.; Dyson, P.J. Excellent correlation between cathepsin B inhibition and cytotoxicity for a series of palladacycles (2009), Dalton Trans., 2009, 10731-10735.
[Casini 2010] Casini, A.; Edafe, F.; Erlandsson, M.; Gonsalvi, L.; Ciancetta, A.; Re, N.; Ienco, A.; Messori, L.; Peruzzini, M.; Dyson, P.J. Rationalization of the inhibition activity of structurally related organometallic compounds against the drug target cathepsin B by DFT (2010), Dalton Trans., 39, 5556-5563.
[Kolwijck 2010a] Kolwijck, E.; Kos, J.; Obermajer, N.; Span, P.N.; Thomas, C.M.; Massuger, L.F.; Sweep, F.C. The balance between extracellular cathepsins and cystatin C is of importance for ovarian cancer (2010), Eur. J. Clin. Invest., 40, 591-599.
[Mirkovic 2009] Mirkovic, B.; Premzl, A.; Hodnik, V.; Doljak, B.; Jevnikar, Z.; Anderluh, G.; Kos, J. Regulation of cathepsin B activity by 2A2 monoclonal antibody (2009), FEBS J., 276, 4739-4751.
[Pungercar 2009] Pungercar, J.R.; Caglic, D.; Sajid, M.; Dolinar, M.; Vasiljeva, O.; Pozgan, U.; Turk, D.; Bogyo, M.; Turk, V.; Turk, B. Autocatalytic processing of procathepsin B is triggered by proenzyme activity (2009), FEBS J., 276, 660-668.
[Moles 2009] Moles, A.; Tarrats, N.; Fernandez-Checa, J.C.; Mari, M. Cathepsins B and D drive hepatic stellate cell proliferation and promote their fibrogenic potential (2009), Hepatology, 49, 1297-1307.
[Reich 2009] Reich, M.; Wieczerzak, E.; Jankowska, E.; Palesch, D.; Boehm, B.O.; Burster, T. Specific cathepsin B inhibitor is cell-permeable and activates presentation of TTC in primary human dendritic cells (2009), Immunol. Lett., 123, 155-159.
[Beckham 2009] Beckham, S.A.; Piedrafita, D.; Phillips, C.I.; Samarawickrema, N.; Law, R.H.; Smooker, P.M.; Quinsey, N.S.; Irving, J.A.; Greenwood, D.; Verhelst, S.H.; Bogyo, M.; Turk, B.; Coetzer, T.H.; Wijeyewickrema, L.C.; Spithill, T.W.; Pike, R.N. A major cathepsin B protease from the liver fluke Fasciola hepatica has atypical active site features and a potential role in the digestive tract of newly excysted juvenile parasites (2009), Int. J. Biochem. Cell Biol., 41, 1601-1612.
[Kolwijck 2010b] Kolwijck, E.; Massuger, L.F.; Thomas, C.M.; Span, P.N.; Krasovec, M.; Kos, J.; Sweep, F.C. Cathepsins B, L and cystatin C in cyst fluid of ovarian tumors (2010), J. Cancer Res. Clin. Oncol., 136, 771-778.
[Puissant 2010] Puissant, A.; Colosetti, P.; Robert, G.; Cassuto, J.P.; Raynaud, S.; Auberger, P. Cathepsin B release after imatinib-mediated lysosomal membrane permeabilization triggers BCR-ABL cleavage and elimination of chronic myelogenous leukemia cells (2010), Leukemia, 24, 115-124.
[Joy 2010] Joy, B.; Sivadasan, R.; Abraham T, E.; John, M.; Sobhan, P.K.; Seervi, M.; Santhoshkumar, T.R. Lysosomal destabilization and cathepsin B contributes for cytochrome c release and caspase activation in embelin-induced apoptosis (2010), Mol. Carcinog., 49, 324-336.
[Gole 2009] Gole, B.; Duran Alonso, M.B.; Dolenc, V.; Lah, T. Post-translational regulation of cathepsin B, but not of other cysteine cathepsins, contributes to increased glioblastoma cell invasiveness in vitro (2009), Pathol. Oncol. Res., 15, 711-723.
[Murata 2010] Murata, R.M.; Yatsuda, R.; dos Santos, M.H.; Kohn, L.K.; Martins, F.T.; Nagem, T.J.; Alencar, S.M.; de Carvalho, J.E.; Rosalen, P.L. Antiproliferative effect of benzophenones and their influence on cathepsin activity (2010), Phytother. Res., 24, 379-383.
[Bien 2010] Bien, S.; Rimmbach, C.; Neumann, H.; Niessen, J.; Reimer, E.; Ritter, C.A.; Rosskopf, D.; Cinatl, J.; Michaelis, M.; Schroeder, H.W.; Kroemer, H.K. Doxorubicin-induced cell death requires cathepsin B in HeLa cells (2010), Biochem. Pharmacol., 80, 1466-1477.
[Costa 2010] Costa, M.G.; Batista, P.R.; Shida, C.S.; Robert, C.H.; Bisch, P.M.; Pascutti, P.G. How does heparin prevent the pH inactivation of cathepsin B? Allosteric mechanism elucidated by docking and molecular dynamics (2010), BMC Genomics, 11 Suppl 5, S5.
[Wisastra 2011] Wisastra, R.; Ghizzoni, M.; Maarsingh, H.; Minnaard, A.J.; Haisma, H.J.; Dekker, F.J. Isothiazolones; thiol-reactive inhibitors of cysteine protease cathepsin B and histone acetyltransferase PCAF (2011), Org. Biomol. Chem., 9, 1817-1822.
[Gogiel 2012] Gogiel, T.; Galewska, Z.; Romanowicz, L. Differential distribution of cathepsin B in human umbilical cord tissues (2012), Acta Biochim. Pol., 59, 679-684.
[Kim 2013] Kim, C.J.; Lee, D.I.; Zhang, D.; Lee, C.H.; Ahn, I.S. New strategy for selective and sensitive assay of cathepsin B using a dityrosine-based material (2013), Anal. Biochem., 435, 166-173.
[Wyczalkowska-Tomasik 2012] Wyczalkowska-Tomasik, A.; Plczek, L. Cathepsin B and L activity in the serum during the human aging process: cathepsin B and L in aging (2012), Arch. Gerontol. Geriatr., 55, 735-738.
[Morchang 2013] Morchang, A.; Panaampon, J.; Suttitheptumrong, A.; Yasamut, U.; Noisakran, S.; Yenchitsomanus, P.T.; Limjindaporn, T. Role of cathepsin B in dengue virus-mediated apoptosis (2013), Biochem. Biophys. Res. Commun., 438, 20-25.
[Sosic 2013] Sosic, I.; Mirkovic, B.; Arenz, K.; Stefane, B.; Kos, J.; Gobec, S. Development of new cathepsin B inhibitors: combining bioisosteric replacements and structure-based design to explore the structure-activity relationships of nitroxoline derivatives (2013), J. Med. Chem., 56, 521-533.
[Edem 2014] Edem, P.E.; Czorny, S.; Valliant, J.F. Synthesis and evaluation of radioiodinated acyloxymethyl ketones as activity-based probes for cathepsin B (2014), J. Med. Chem., 57, 9564-9577.
[Bian 2015] Bian, B.; Mongrain, S.; Cagnol, S.; Langlois, M.; Boulanger, J.; Bernatchez, G.; Carrier, J.; Boudreau, F.; Rivard, N. Cathepsin B promotes colorectal tumorigenesis, cell invasion, and metastasis (2015), Mol. Carcinog., 55, 671-687.
[Mijanovic 2019] Mijanovic, O.; Brankovic, A.; Panin, A.N.; Savchuk, S.; Timashev, P.; Ulasov, I.; Lesniak, M.S. Cathepsin B A sellsword of cancer progression (2019), Cancer Lett., 449, 207-214 .
[Ramalho 2015] Ramalho, S.D.; de Sousa, L.R.; Burger, M.C.; Lima, M.I.; da Silva, M.F.; Fernandes, J.B.; Vieira, P.C. Evaluation of flavonols and derivatives as human cathepsin B inhibitor (2015), Nat. Prod. Res., 29, 2212-2214 .